fatty acid biosynthetic process (GO:0006633)
GO-CAM causal activity model. Organism: Schizosaccharomyces pombe.
SPAPB2B4.06 appears to be a mitochondrial paralogy of the4, but I couldn't find how fatty acids might be generated from fatty-acyl-[ACP]
etr1 enoyl-ACP reductase activity produces the general compound CHEBI:78784 in its Rhea reaction, as it acts at the end of every round of fatty acid elongation in the mitochondria. We have modelled it producing the more specific compound CHEBI:78463 at the end of the final round of elongation, so that we can join it with the first step of the protein lipoylation pathway.
Gene products: SPAC4H3.09, acb1, acl1, acl2, cem1, cit1, cut6, elo1, elo2, etr1, fas1, fas2, htd2, ifa38, lat1, lip2, mce1, mct1, oar2, ole1, phs1, ppt2, the13, the4, tsc13, yhm2

Activities in causal order:
1. holo-[acyl-carrier-protein] synthase activity, enabled by fas2 (part of fatty acid synthase complex) [evidence, sequence orthology: GO_REF:0000002, GO_REF:0000024]
   coenzyme A(4-) (located in cytosol) + L-serine residue (located in cytosol) + fas2 => O-(pantetheine-4'-phosphoryl)serine(1-) residue (located in cytosol) + adenosine 3',5'-bismonophosphate(4-) (located in cytosol) [GO_REF:0000002, GO_REF:0000024, PMID 17448991]
   occurs in: cytosol [PMID 16823372]
   part of: fatty acid biosynthetic process [GO_REF:0000002, PMID 9693066]
   is constitutively upstream of step 2 (fas2 acyl carrier activity) [sequence orthology: PMID 17448991]

2. acyl carrier activity, enabled by fas2 (part of fatty acid synthase complex) [match to sequence model: GO_REF:0000050]
   occurs in: cytosol [PMID 16823372]
   part of: fatty acid biosynthetic process [GO_REF:0000002, PMID 9693066]
   is constitutively upstream of step 23 (fas1 [acyl-carrier-protein] S-malonyltransferase activity) [sequence orthology: PMID 17448991]; step 19 (fas1 [acyl-carrier-protein] S-acetyltransferase activity) [evidence: GO_REF:0000002]

3. 3-oxoacyl-[acyl-carrier-protein] synthase activity, enabled by fas2 (part of fatty acid synthase complex) [evidence, sequence orthology: GO_REF:0000002, GO_REF:0000024]
   O-(S-acetylpantetheine-4'-phosphoryl)serine(1-) residue (located in cytosol) + O-(S-malonylpantetheine-4'-phosphoryl)serine(2-) residue (located in cytosol) + fas2 => O-(pantetheine-4'-phosphoryl)serine(1-) residue (located in cytosol) + O-(S-acetoacetylpantetheine-4'-phosphoryl)serine(1-) residue (located in cytosol) [GO_REF:0000002, GO_REF:0000024, PMID 17448991]
   occurs in: cytosol [PMID 16823372]
   part of: fatty acid biosynthetic process [GO_REF:0000002, PMID 9693066]

4. 3-oxoacyl-[acyl-carrier-protein] reductase (NADPH) activity, enabled by fas2 (part of fatty acid synthase complex) [evidence, sequence orthology: GO_REF:0000002, GO_REF:0000024]
   O-(S-acetoacetylpantetheine-4'-phosphoryl)serine(1-) residue (located in cytosol) + fas2 => O-[S-(3R)-hydroxybutanoylpantetheine-4'-phosphoryl]serine(1-) residue (located in cytosol) [GO_REF:0000002, GO_REF:0000024, PMID 17448991]
   occurs in: cytosol [PMID 16823372]
   part of: fatty acid biosynthetic process [GO_REF:0000002, PMID 9693066]

5. (3R)-hydroxyacyl-[acyl-carrier-protein] dehydratase activity, enabled by fas1 (part of fatty acid synthase complex) [evidence, sequence orthology: GO_REF:0000002, GO_REF:0000024]
   O-[S-(3R)-hydroxybutanoylpantetheine-4'-phosphoryl]serine(1-) residue (located in cytosol) + fas2 => O-[S-(2E)-butenoylpantetheine-4'-phosphoryl]serine(1-) residue (located in cytosol) [GO_REF:0000002, GO_REF:0000024]
   occurs in: cytosol [PMID 16823372]
   part of: fatty acid biosynthetic process [GO_REF:0000002, PMID 9693066]

6. enoyl-[acyl-carrier-protein] reductase (NADH) activity, enabled by fas1 (part of fatty acid synthase complex) [evidence, sequence orthology: GO_REF:0000002, GO_REF:0000024]
   O-[S-(2E)-butenoylpantetheine-4'-phosphoryl]serine(1-) residue (located in cytosol) + fas2 => O-(S-butanoylpantetheine-4'-phosphoryl)serine(1-) residue (located in cytosol) [GO_REF:0000002, GO_REF:0000024]
   occurs in: cytosol [PMID 16823372]
   part of: fatty acid biosynthetic process [GO_REF:0000002, PMID 9693066]

7. ATP citrate synthase activity, enabled by acl1 [biological aspect of ancestor: GO_REF:0000033]
   citrate(3-) (located in cytosol) + coenzyme A(4-) (located in cytosol) => acetyl-CoA(4-) (located in cytosol) + oxaloacetate(2-) (located in cytosol) [GO_REF:0000024, GO_REF:0000033]
   occurs in: cytosol [GO_REF:0000033, PMID 16823372]
   part of: fatty acid biosynthetic process [GO_REF:0000033]

8. holo-[acyl-carrier-protein] synthase activity, enabled by ppt2 [sequence orthology: GO_REF:0000024]
   occurs in: mitochondrial matrix [GO_REF:0000111]
   part of: fatty acid biosynthetic process [GO_REF:0000002]
   directly positively regulates (+) step 9 (SPAC4H3.09 acyl carrier activity) [match to sequence model, sequence orthology: GO_REF:0000024, PMID 21270388]

9. acyl carrier activity, enabled by SPAC4H3.09 [biological aspect of ancestor: GO_REF:0000033]
   occurs in: mitochondrial matrix [GO_REF:0000024]
   part of: fatty acid biosynthetic process [GO_REF:0000024]
   is constitutively upstream of step 21 (fas1 [acyl-carrier-protein] S-acetyltransferase activity) [biological aspect of ancestor: GO_REF:0000033]; step 30 (mct1 [acyl-carrier-protein] S-malonyltransferase activity) [biological aspect of ancestor: GO_REF:0000033]

10. fatty-acyl-CoA synthase activity, enabled by fatty acid synthase complex (made of fas1, fas2)
   occurs in: cytosol
   output: palmitoyl-CoA(4-) (located in cytosol)
   part of: fatty acid biosynthetic process

11. long-chain fatty acyl-CoA binding, enabled by acb1 [biological aspect of ancestor: GO_REF:0000033]
   input: palmitoyl-CoA(4-) (located in cytosol) [GO_REF:0000033]
   occurs in: cytosol [PMID 16823372]
   part of: very long-chain fatty acid biosynthetic process [GO_REF:0000024]
   provides input for step 25 (elo1 fatty acid elongase activity) [biological aspect of ancestor: GO_REF:0000033]; step 24 (elo2 fatty acid elongase activity) [biological aspect of ancestor: GO_REF:0000033]

12. fatty acyl-CoA hydrolase activity, enabled by the4 [sequence similarity: GO_REF:0000024]
   palmitoyl-CoA(4-) (located in cytosol) => hexadecanoate (located in cytosol) [GO_REF:0000024]
   occurs in: cytosol [PMID 16823372]
   part of: fatty acid biosynthetic process [GO_REF:0000111]

13. fatty acyl-CoA hydrolase activity, enabled by the13 [biological aspect of ancestor: GO_REF:0000033]
   palmitoyl-CoA(4-) (located in cytosol) => hexadecanoate (located in cytosol) [GO_REF:0000033]
   occurs in: cytosol [PMID 16823372]
   part of: fatty acid biosynthetic process [GO_REF:0000111]

14. dihydrolipoyllysine-residue acetyltransferase activity, enabled by lat1 (part of pyruvate dehydrogenase complex) [biological aspect of ancestor, sequence orthology: GO_REF:0000024, GO_REF:0000033]
   occurs in: mitochondrial matrix [GO_REF:0000111]
   output: acetyl-CoA(4-) (located in mitochondrial matrix) [GO_REF:0000024, GO_REF:0000033]
   part of: pyruvate decarboxylation to acetyl-CoA [GO_REF:0000033]

15. citrate synthase activity, enabled by cit1 [biological aspect of ancestor, direct assay: GO_REF:0000033, PMID 20044953]
   acetyl-CoA(4-) (located in mitochondrial matrix) + oxaloacetate(2-) (located in mitochondrial matrix) => citrate(3-) (located in mitochondrial matrix) + coenzyme A(4-) (located in mitochondrial matrix) [GO_REF:0000033, PMID 20044953]
   occurs in: mitochondrial matrix [GO_REF:0000033]
   part of: tricarboxylic acid cycle [GO_REF:0000033, PMID 20044953, PMID 37164017]

16. citrate secondary active transmembrane transporter activity, enabled by mce1 [biological aspect of ancestor: GO_REF:0000033]
   citrate(3-) (located in mitochondrial matrix) => citrate(3-) (located in cytosol) [GO_REF:0000024, GO_REF:0000033]
   occurs in: mitochondrial inner membrane [GO_REF:0000024]
   part of: mitochondrial citrate transmembrane transport [GO_REF:0000033]

17. citrate:2-oxoglutarate antiporter activity, enabled by yhm2 [sequence orthology: GO_REF:0000024]
   citrate(3-) (located in mitochondrial matrix) + 2-oxoglutarate(2-) (located in cytosol) => citrate(3-) (located in cytosol) + 2-oxoglutarate(2-) (located in mitochondrial matrix) [GO_REF:0000024]
   occurs in: mitochondrial inner membrane [GO_REF:0000024]
   part of: mitochondrial citrate transmembrane transport [GO_REF:0000033]

18. ATP citrate synthase activity, enabled by acl2 [sequence similarity: GO_REF:0000024]
   citrate(3-) (located in cytosol) + coenzyme A(4-) (located in cytosol) => acetyl-CoA(4-) (located in cytosol) + oxaloacetate(2-) (located in cytosol) [GO_REF:0000024]
   occurs in: cytosol [PMID 16823372]
   part of: fatty acid biosynthetic process [GO_REF:0000024]

19. [acyl-carrier-protein] S-acetyltransferase activity, enabled by fas1 (part of fatty acid synthase complex) [evidence, sequence orthology: GO_REF:0000002, GO_REF:0000024]
   acetyl-CoA(4-) (located in cytosol) + O-(pantetheine-4'-phosphoryl)serine(1-) residue (located in cytosol) + fas2 => O-(S-acetylpantetheine-4'-phosphoryl)serine(1-) residue (located in cytosol) [GO_REF:0000002, GO_REF:0000024, GO_REF:0000033, PMID 17448991]
   occurs in: cytosol [PMID 16823372]
   part of: fatty acid biosynthetic process [GO_REF:0000002, PMID 9693066]

20. acetyl-CoA carboxylase activity, enabled by cut6 [biological aspect of ancestor: GO_REF:0000033]
   acetyl-CoA(4-) (located in cytosol) + hydrogencarbonate (located in cytosol) => malonyl-CoA(5-) (located in cytosol) [GO_REF:0000033]
   occurs in: cytosol [PMID 16823372]
   part of: fatty acid biosynthetic process [GO_REF:0000033]

21. [acyl-carrier-protein] S-acetyltransferase activity, enabled by fas1 [sequence orthology: GO_REF:0000024]
   input: acetyl-CoA(4-) (located in mitochondrial matrix) [GO_REF:0000024]
   occurs in: mitochondrion
   part of: fatty acid biosynthetic process [PMID 9693066]
   provides input for step 31 (cem1 3-oxoacyl-[acyl-carrier-protein] synthase activity) [sequence orthology: GO_REF:0000024]

22. acetyl-CoA carboxylase activity, enabled by cut6 [biological aspect of ancestor: GO_REF:0000033]
   acetyl-CoA(4-) (located in mitochondrial matrix) => malonyl-CoA(5-) (located in mitochondrial matrix) [GO_REF:0000033]
   occurs in: mitochondrion [GO_REF:0000033]
   part of: malonyl-CoA biosynthetic process [GO_REF:0000036]

23. [acyl-carrier-protein] S-malonyltransferase activity, enabled by fas1 (part of fatty acid synthase complex) [evidence, sequence orthology: GO_REF:0000002, GO_REF:0000024]
   O-(pantetheine-4'-phosphoryl)serine(1-) residue (located in cytosol) + fas2 + malonyl-CoA(5-) (located in cytosol) => coenzyme A(4-) (located in cytosol) + O-(S-malonylpantetheine-4'-phosphoryl)serine(2-) residue (located in cytosol) [GO_REF:0000002, GO_REF:0000024, PMID 17448991, SGD:S000001665]
   occurs in: cytosol [PMID 16823372]
   part of: fatty acid biosynthetic process [GO_REF:0000002, PMID 9693066]

24. fatty acid elongase activity, enabled by elo2 [biological aspect of ancestor: GO_REF:0000033]
   input: malonyl-CoA(5-) (located in endoplasmic reticulum) [GO_REF:0000033]
   occurs in: endoplasmic reticulum membrane [GO_REF:0000033, PMID 30975915]
   part of: very long-chain fatty acid biosynthetic process [GO_REF:0000033]
   provides input for step 26 (ifa38 very-long-chain 3-oxoacyl-CoA reductase activity) [biological aspect of ancestor: GO_REF:0000033]

25. fatty acid elongase activity, enabled by elo1 [biological aspect of ancestor: GO_REF:0000033]
   input: malonyl-CoA(5-) (located in endoplasmic reticulum) [GO_REF:0000033]
   occurs in: endoplasmic reticulum membrane [GO_REF:0000033, PMID 30975915]
   part of: very long-chain fatty acid biosynthetic process [GO_REF:0000033]
   provides input for step 26 (ifa38 very-long-chain 3-oxoacyl-CoA reductase activity) [biological aspect of ancestor: GO_REF:0000033]

26. very-long-chain 3-oxoacyl-CoA reductase activity, enabled by ifa38 [evidence: GO_REF:0000116]
   occurs in: endoplasmic reticulum [PMID 16823372]
   part of: fatty acid elongation [GO_REF:0000033]
   provides input for step 27 (phs1 3-hydroxyacyl-CoA dehydratase activity) [evidence: GO_REF:0000116]

27. 3-hydroxyacyl-CoA dehydratase activity, enabled by phs1 [biological aspect of ancestor: GO_REF:0000033]
   occurs in: endoplasmic reticulum membrane [GO_REF:0000033]
   part of: fatty acid elongation [GO_REF:0000033]
   provides input for step 28 (tsc13 trans-2-enoyl-CoA reductase (NADPH) activity) [biological aspect of ancestor: GO_REF:0000033]

28. trans-2-enoyl-CoA reductase (NADPH) activity, enabled by tsc13 [evidence: GO_REF:0000116]
   occurs in: endoplasmic reticulum membrane [GO_REF:0000024]
   output: stearoyl-CoA(4-) (located in endoplasmic reticulum) [GO_REF:0000116]
   part of: very long-chain fatty acid biosynthetic process [GO_REF:0000033]

29. stearoyl-CoA 9-desaturase activity, enabled by ole1 [biological aspect of ancestor: GO_REF:0000033]
   stearoyl-CoA(4-) (located in endoplasmic reticulum) => oleoyl-CoA(4-) (located in endoplasmic reticulum) [GO_REF:0000033]
   occurs in: endoplasmic reticulum membrane [GO_REF:0000033]
   part of: unsaturated fatty acid biosynthetic process [GO_REF:0000033]

30. [acyl-carrier-protein] S-malonyltransferase activity, enabled by mct1 [biological aspect of ancestor: GO_REF:0000033]
   input: malonyl-CoA(5-) (located in mitochondrial matrix) [GO_REF:0000033]
   occurs in: mitochondrion [GO_REF:0000033]
   part of: fatty acid biosynthetic process [GO_REF:0000033]
   provides input for step 31 (cem1 3-oxoacyl-[acyl-carrier-protein] synthase activity) [biological aspect of ancestor: GO_REF:0000033]

31. 3-oxoacyl-[acyl-carrier-protein] synthase activity, enabled by cem1 [biological aspect of ancestor: GO_REF:0000033]
   occurs in: mitochondrion [GO_REF:0000033, PMID 16823372]
   part of: fatty acid biosynthetic process [GO_REF:0000033]
   provides input for step 32 (oar2 3-oxoacyl-[acyl-carrier-protein] reductase (NADPH) activity) [biological aspect of ancestor: GO_REF:0000033]

32. 3-oxoacyl-[acyl-carrier-protein] reductase (NADPH) activity, enabled by oar2 [sequence orthology: GO_REF:0000024]
   occurs in: mitochondrion [PMID 16823372]
   part of: fatty acid biosynthetic process [GO_REF:0000033]
   provides input for step 33 (htd2 (3R)-hydroxyacyl-[acyl-carrier-protein] dehydratase activity) [sequence orthology: GO_REF:0000024]

33. (3R)-hydroxyacyl-[acyl-carrier-protein] dehydratase activity, enabled by htd2 [biological aspect of ancestor: GO_REF:0000033]
   occurs in: mitochondrion [GO_REF:0000033]
   part of: fatty acid biosynthetic process [GO_REF:0000024]
   provides input for step 34 (etr1 enoyl-[acyl-carrier-protein] reductase (NADPH) activity) [biological aspect of ancestor: GO_REF:0000033]

34. enoyl-[acyl-carrier-protein] reductase (NADPH) activity, enabled by etr1 [sequence orthology: GO_REF:0000024]
   occurs in: mitochondrion [GO_REF:0000033]
   part of: fatty acid biosynthetic process [GO_REF:0000024]
   provides input for step 35 (cem1 3-oxoacyl-[acyl-carrier-protein] synthase activity) [sequence orthology: GO_REF:0000024]

35. 3-oxoacyl-[acyl-carrier-protein] synthase activity, enabled by cem1 [biological aspect of ancestor: GO_REF:0000033]
   occurs in: mitochondrion [GO_REF:0000033, PMID 16823372]
   part of: fatty acid biosynthetic process [GO_REF:0000033]
   provides input for step 36 (oar2 3-oxoacyl-[acyl-carrier-protein] reductase (NADPH) activity) [biological aspect of ancestor: GO_REF:0000033]

36. 3-oxoacyl-[acyl-carrier-protein] reductase (NADPH) activity, enabled by oar2 [sequence orthology: GO_REF:0000024]
   occurs in: mitochondrion [PMID 16823372]
   part of: fatty acid biosynthetic process [GO_REF:0000033]
   provides input for step 37 (htd2 (3R)-hydroxyacyl-[acyl-carrier-protein] dehydratase activity) [sequence orthology: GO_REF:0000024]

37. (3R)-hydroxyacyl-[acyl-carrier-protein] dehydratase activity, enabled by htd2 [biological aspect of ancestor: GO_REF:0000033]
   occurs in: mitochondrion [GO_REF:0000033]
   part of: fatty acid biosynthetic process [GO_REF:0000024]
   provides input for step 38 (etr1 enoyl-[acyl-carrier-protein] reductase (NADPH) activity) [biological aspect of ancestor: GO_REF:0000033]

38. enoyl-[acyl-carrier-protein] reductase (NADPH) activity, enabled by etr1 [sequence orthology: GO_REF:0000024]
   occurs in: mitochondrion [GO_REF:0000033]
   part of: fatty acid biosynthetic process [GO_REF:0000024]
   provides input for step 39 (cem1 3-oxoacyl-[acyl-carrier-protein] synthase activity) [sequence orthology: GO_REF:0000024]

39. 3-oxoacyl-[acyl-carrier-protein] synthase activity, enabled by cem1 [biological aspect of ancestor: GO_REF:0000033]
   occurs in: mitochondrion [GO_REF:0000033, PMID 16823372]
   part of: fatty acid biosynthetic process [GO_REF:0000033]
   provides input for step 40 (oar2 3-oxoacyl-[acyl-carrier-protein] reductase (NADPH) activity) [biological aspect of ancestor: GO_REF:0000033]

40. 3-oxoacyl-[acyl-carrier-protein] reductase (NADPH) activity, enabled by oar2 [sequence orthology: GO_REF:0000024]
   occurs in: mitochondrion [PMID 16823372]
   part of: fatty acid biosynthetic process [GO_REF:0000033]
   provides input for step 41 (htd2 (3R)-hydroxyacyl-[acyl-carrier-protein] dehydratase activity) [sequence orthology: GO_REF:0000024]

41. (3R)-hydroxyacyl-[acyl-carrier-protein] dehydratase activity, enabled by htd2 [biological aspect of ancestor: GO_REF:0000033]
   occurs in: mitochondrion [GO_REF:0000033]
   part of: fatty acid biosynthetic process [GO_REF:0000024]
   provides input for step 42 (etr1 enoyl-[acyl-carrier-protein] reductase (NADPH) activity) [biological aspect of ancestor: GO_REF:0000033]

42. enoyl-[acyl-carrier-protein] reductase (NADPH) activity, enabled by etr1 [sequence orthology: GO_REF:0000024]
   occurs in: mitochondrion [GO_REF:0000033]
   output: O-(S-octanoylpantetheine-4-phosphoryl)serine(1-) residue (located in mitochondrion) [GO_REF:0000024]
   part of: fatty acid biosynthetic process [GO_REF:0000024]

43. lipoyl(octanoyl) transferase activity, enabled by lip2 [biological aspect of ancestor: GO_REF:0000033]
   input: O-(S-octanoylpantetheine-4-phosphoryl)serine(1-) residue (located in mitochondrion) [GO_REF:0000033]
   occurs in: mitochondrion [GO_REF:0000033]
   part of: protein lipoylation [GO_REF:0000111]